#; wapA-yxxG

Organism: Bacillus subtilis 168
Source: DBTBS 4.1

Genes; Synonyms; Direction; Genome position; function, COG ID and conserved groups, where given
wapA; -; 4023544..4030548; COG3209M
yxxG; -; 4023054..4023482
Operon evidence: Northern blotting (8.0 kb transcript)
Reference: Yoshida K, et al. (2000), Serizawa M, et al. (2005)
Comments:
Binding factor
Regulation; Location; Absolute position; Binding seq.(cis-element); Experimental evidence
DegU; Negative; -42:-19; 4030602..4030625; AAAAATATTGTAATGATATTTCAG
Dartois V, et al. (1998): DB RG DP PE SDM
DegU; Negative; +5:+21; 4030563..4030579; ATATTACTTTTATTACA
Dartois V, et al. (1998): DB RG DP PE SDM
SigA; Promoter; -40:+4; 4030580..4030623; AAATATTGTAATGATATTTCAGTCTAGTTAAGATTATTGAGTAA
Dartois V, et al. (1998): PE RG
YvrH; Positive; ND; ND; ND
Serizawa M, et al. (2005): NB DB AR
Terminator sequence; Absolute position; Position from stop codon; Free energy [kcal/mol]
Downstream of
ATAAAGCTTGTATCGATAAGCGATACAAGCTTTTTTAGAACAAAT >>>>>>>>>> <<<<<<<<<<
yxxG
